Mn(III) meso-tetrakis(N-n-butoxyethylpyridinium-2-yl)porphyrin
Homo sapiens, Comparative Toxicogenomics Database, MeSH C575143

Mn(III) meso-tetrakis(N-n-butoxyethylpyridinium-2-yl)porphyrin results in decreased phosphorylation of protein:
- EGFR (PMID 24635018)
